CST6 (SGD:S000001298)
Organism: Saccharomyces cerevisiae S288C
Type: Gene Ontology causal activity model

Annotated activities:
- CST6 has DNA-binding transcription activator activity, RNA polymerase II-specific [PMID 10825197]
- CST6 acts in regulation of transcription by RNA polymerase II (part of cellular response to stress) [PMID 27143390]
- CST6 acts in positive regulation of transcription by RNA polymerase II [PMID 10825197]
- CST6 has no recorded molecular function [PMID 20395639]
- CST6 acts in cellular response to carbon dioxide [PMID 22253597]
- CST6 acts in positive regulation of transcription by RNA polymerase II (part of cellular response to oleic acid) [PMID 20395639]
- CST6 has sequence-specific DNA binding [PMID 27143390]
Other statements:
- CST6 (located in cytosol) [PMID 22932476]
- CST6 (located in nucleus) [PMID 22932476]